# NtcA regulon

Organism: Cyanothece sp. PCC 7425
Source: RegPrecise 3
Regulator type: Transcription factor
Regulation mode: activator
Size: 24 genes in 15 operons
Method: comparative genomics reconstruction; positions are relative to the first gene's start codon

Regulated operons:
Operon amt1
  Site: TGTATAACGTGATACA at -228 (score 4.4)
  amt1 (Cyan7425_0782): ammonium transporter
Operon SYNPCC7002_A0076
  Sites: TGTAACATTTGTTATT at -128 (score 4.3); AGTATTGGTGGATACA at -71 (score 4.1)
  SYNPCC7002_A0076 (Cyan7425_0729): hypothetical protein
Operon SYNPCC7002_A2395
  Site: AGTAGTTTAATAAACT at -38 (score 3.7)
  SYNPCC7002_A2395 (Cyan7425_0833): hypothetical protein
Operon cce_3797
  Site: TGTATCATAAGCTACA at -33 (score 5.2)
  cce_3797 (Cyan7425_0732): conserved hypothetical protein
Operon glnA
  Site: TGTAACTCATGATACA at -221 (score 4.9)
  glnA (Cyan7425_1839): glutamine synthetase, type I
Operon Cyan7425_4042-glnN
  Site: AGTAGCTCGTGATACA at -151 (score 4.4)
  Cyan7425_4042: hypothetical protein
  glnN (Cyan7425_4041): glutamine synthetase type III
Operon nirA-nrtA-nrtB-nrtC-nrtD
  Site: TGTAACTTAATATACC at -123 (score 4.5)
  nirA (Cyan7425_4573): Nitrite reductase, ferredoxin dependent
  nrtA (Cyan7425_4572): Nitrate/nitrite ABC transporter, substrate-binding protein
  nrtB (Cyan7425_4571): Nitrate/nitrite ABC transporter, permease protein
  nrtC (Cyan7425_4570): Nitrate/nitrite ABC transporter, ATP-binding protein 1
  nrtD (Cyan7425_4569): Nitrate/nitrite ABC transporter, ATP-binding protein 2
Operon nrrA
  Site: AGTAGCTAGAGTTACG at -82 (score 4.1)
  nrrA (Cyan7425_0851): Transcriptional regulator, OmpR family
Operon ntcA
  Site: TGTATCCGATGATACA at -173 (score 4.8)
  ntcA (Cyan7425_0755): Global nitrogen transcription regulator, Crp family
Operon ntcB
  Site: TGTATCACTATCTACA at -78 (score 4.6)
  ntcB (Cyan7425_1599): Nitrogen assimilation transcriptional activator, LysR family
Operon SYNPCC7002_A2101
  Site: TGTATCATAAGCTACA at -33 (score 5.2)
  SYNPCC7002_A2101 (Cyan7425_0732): Conserved hypothetical protein
Operon nifJ
  Site: TCTAACGTATTCTCCA at -120 (score 3.1)
  nifJ (Cyan7425_4369): Pyruvate-flavodoxin oxidoreductase (EC 1.2.7.-)
Operon urtA-urtB-urtC-urtD-urtE
  Site: TGTATAATAGATCACA at -148 (score 3.7)
  urtA (Cyan7425_2260): Urea ABC transporter, substrate-binding protein
  urtB (Cyan7425_2259): Urea ABC transporter, permease protein 1
  urtC (Cyan7425_2258): Urea ABC transporter, permease protein 2
  urtD (Cyan7425_2257): Urea ABC transporter, ATP-binding protein 1
  urtE (Cyan7425_2256): Urea ABC transporter, ATP-binding protein 2
Operon gifB
  Site: GGTATCATATAATACA at -158 (score 4.7)
  gifB (Cyan7425_1393): Glutamine synthetase inactivating factor IF17
Operon apcF
  Site: TGTATCATGAGTTACA at -281 (score 4.9)
  apcF (Cyan7425_1838): phycobilisome core component

Biological process: Nitrogen assimilation
Effector: 2-oxoglutarate
Regulator family: CRP
Regulator locus tag: Cyan7425_0755
Regulog: NtcA - Cyanobacteria
